Reaction: 11-cis-retinol (MNXM1363772) = all-trans-retinol (MNXM1363773)
Mass and charge balanced.

The same reaction in each source database:
- BiGG: 11-cis-Retinol = All-trans-Retinol
- KEGG: Retinol <=> 11-cis-Retinol
- Rhea: all-trans-retinol = 11-cis-retinol
- ModelSEED: Retinol = 11-cis-Retinol
- VMH: retinol => 11-cis-retinol

Names: Retinol isomerase (11-cis); all-trans-retinol 11-cis-trans-isomerase; all-trans-Retinol 11-cis-trans-isomerase; R02369
EC numbers: 5.2.1.7 (Transferred entry: 3.1.1.64)
Source identifiers: BiGG RETI1, KEGG R02369, Rhea 19141, ModelSEED rxn01703, VMH RETI1
MetaNetX MNXR104002
